# (5')ppPur-mRNA
KEGG compound C02100
Also called: 5'-Diphospho-[mRNA]

Properties
  Formula: C10H19O16P3R(R1)(C5H8O6PR)n

Reactions
  GTP + (5')ppPur-mRNA <=> Diphosphate + G(5')pppPur-mRNA (R03828, EC 2.7.7.50)
  5'-Triphospho-[mRNA] + H2O <=> (5')ppPur-mRNA + Orthophosphate (R10814, EC 3.6.1.-)

Comment
  Generic compound in reaction hierarchy
  R1 = adenine or guanine base

Cross-references
  PubChem: 5183
